Expression of phenylalanine ammonia lyases in Synechocystis sp. PCC 6803 and subsequent improvements of sustainable production of phenylpropanoids
Expression of phenylalanine ammonia lyases in Synechocystis sp. PCC 6803 and subsequent improvements of sustainable production of phenylpropanoids. Kateryna Kukil, et al. Microb Cell Fact. 2022;21:8. PMC8750797, F1

Schematic overview of Shikimate pathway for biosynthesis of aromatic amino acids in Synechocystis. C4H, cinnamate-4-hydroxylase; CBB cycle, Calvin-Benson-Bassham cycle; DAHP, 3-deoxy-d-arabinoheptulosonate 7-phosphate synthase; E4P, erythrose-4-phosphate; EPSP, 5-enolpyruvylshikimate-3-phosphate synthase; l-Phe, l-phenylalanine; l-Trp, l-tryptophane; l-Tyr, l-tyrosine; PAL, phenylalanine ammonia lyase; pCou, p-coumaric acid; PEP, phosphoenolpyruvate; PQ, plastoquinone; TAL, tyrosine ammonia lyase; tCA, trans-cinnamic acid

Candidate Homo sapiens genes, from OCR of the figure and alias matching: TALDO1, LRSAM1, PAM, LRIT1, SHCBP1, PAEP, PREP, PTPN22
